Organism: Mus musculus

Receptors in cell-cell communication lists:
- Ddr1 (Epithelial discoidin domain-containing receptor 1): listed by OmniPath ligrecextra

Ligand: Stg
Protein name: Uncharacterized protein C6orf15 homolog